Reaction: D-cellobiono-1,5-lactone + a quinol = C15602 + beta-cellobiose
Not balanced or not checked.
Compounds:
- D-cellobiono-1,5-lactone (MNXM2353; chebi:17863), C12H20O11, charge 0, SMILES O=C1O[C@H](CO)[C@@H](O[C@@H]2O[C@H](CO)[C@@H](O)[C@H](O)[C@H]2O)[C@H](O)[C@H]1O
- a quinol (MNXM4100; metacycM:Reduced-Quinones), C6H2O2*4, charge 0, SMILES [*]C1=C([*])C(O)=C([*])C([*])=C1O
- C15602 (MNXM496895; seedM:cpd19168)
- beta-cellobiose (MNXM726890; chebi:36217), C12H22O11, charge 0, SMILES OC[C@H]1O[C@@H](O[C@H]2[C@H](O)[C@@H](O)[C@H](O)O[C@@H]2CO)[C@H](O)[C@@H](O)[C@@H]1O

The same reaction in each source database:
- ModelSEED: beta-Cellobiose + C15602 = Cellobiose-1,5-lactone + p-Hydroquinone

Names: Cellobiose:quinone 1-oxidoreductase; R02365; cellobiose dehydrogenase (acceptor)
EC numbers: 1.1.99.18 (cellobiose dehydrogenase (acceptor))
Source identifiers: ModelSEED rxn15323
MetaNetX MNXR173293
